A drug

Properties:
  Formula: C9H10Cl2N4
  Exact mass: 244.0283
  Mol weight: 245.11

Efficacy:
  Antiglaucoma, Antihypertensive (intraocular), alpha2-Adrenergic receptor agonist

Targets:
  ADRA2

Pathways of the targets:
  Neuroactive ligand-receptor interaction (hsa04080)

Class:
  Cardiovascular agent
  DG01456  Adrenergic receptor agonist
  DG01450  alpha-Adrenergic receptor agonist
  DG01449  alpha2-Adrenergic receptor agonist
  Ophthalmic agent
  DG03201  Intraocular pressure lowering agent

Name of this drug: Apraclonidine (INN)
KEGG drug D07461
Also called: Iopidine (TN)

Classification:
  Anatomical Therapeutic Chemical (ATC) classification > S SENSORY ORGANS > S01 OPHTHALMOLOGICALS > S01E ANTIGLAUCOMA PREPARATIONS AND MIOTICS > S01EA Sympathomimetics in glaucoma therapy > S01EA03 Apraclonidine
  Drug groups > Cardiovascular agent > DG01456  Adrenergic receptor agonist > DG01450  alpha-Adrenergic receptor agonist > DG01449  alpha2-Adrenergic receptor agonist > DG01130  Apraclonidine
  Drug groups > Ophthalmic agent > DG03201  Intraocular pressure lowering agent > DG01130  Apraclonidine
  Target-based classification of drugs > G Protein-coupled receptors > Rhodopsin family > Adrenaline > ADRA2

Comment:
  Same as: C07668
  ATC code: S01EA03
  Chemical structure group: DG01130
  Product (DG01130): D01008<JP/US>

Cross-references:
  CAS: 66711-21-5
  PubChem: 51091792
  ChEBI: 2788
  LigandBox: D07461
  J-GLOBAL: J247.956G
